macroh2a2 (ZFIN:ZDB-GENE-050913-114)
Organism: Danio rerio
Type: Gene Ontology causal activity model

Annotated activities:
- macroh2a2 has transcription cis-regulatory region binding [PMID 19734898]